A biosynthetic gene cluster
Organism: Streptomyces lavendulae (NCBI taxon 1914)
Biosynthetic class: NRPS, Type I
Locus: AF386507.1
Annotation: completeness unknown, quality questionable.

Genes, in cluster order
- AAK81822.1 (348 aa, + strand): transcriptional regulator
- AAK81823.1 (708 aa, + strand): ABC transporter. predicted role: transport
- AAK81824.1 (2116 aa, + strand): peptide synthetase. predicted role: biosynthetic; domain order AMP-binding - PCP - Cglyc - AMP-binding - PCP - Epimerization - TIGR01720 - NRPS-COM_Cterm
- AAK81825.1 (1531 aa, + strand): peptide synthetase. predicted role: biosynthetic; domain order Cglyc - AMP-binding - PCP - Epimerization - TIGR01720 - NRPS-COM_Cterm
- AAK81826.1 (4898 aa, + strand): peptide synthetase. predicted role: biosynthetic; domain order NRPS-COM_Nterm - Cglyc - AMP-binding - PCP - Epimerization - TIGR01720 - Cglyc - AMP-binding - PCP - Epimerization - TIGR01720 - Cglyc - AMP-binding - nMT - PCP - Epimerization
- AAK81827.1 (2164 aa, + strand): peptide synthetase. predicted role: biosynthetic; domain order NRPS-COM_Nterm - Cglyc - AMP-binding - PCP - X - AMP-binding - Thioesterase
- AAK81828.1 (73 aa, + strand): hypothetical protein. predicted role: biosynthetic, additional
- AAK81829.1 (425 aa, + strand): integral membrane ion antiporter. predicted role: transport
- AAK81830.1 (497 aa, + strand): non-heme halogenase. predicted role: biosynthetic, additional; domains Trp_halogenase
- AAK81831.1 (397 aa, + strand): P450-related oxidase. predicted role: biosynthetic, additional; domains p450
- AAK81832.1 (423 aa, + strand): P450-related oxidase. predicted role: biosynthetic, additional; domains p450
- AAK81833.1 (72 aa, + strand): ferredoxin. predicted role: other
- AAK81834.1 (372 aa, - strand): glycolate oxidase
- AAK81835.1 (338 aa, - strand): hydroxyphenyl pyruvate dioxygenase
- AAK81836.1 (448 aa, + strand): aminotransferase. predicted role: biosynthetic, additional; domain order Aminotran_1_2
- AAK81837.1 (382 aa, + strand): prephenate dehydrogenase

Assembly line
Modules named Unk have no recorded position, so they may be out of order or listed twice.
Module Unk01 on AAK81824.1 (NRPS type1): adenylation selecting p-hydroxybenzoylformic acid [Structure-based inference [doi:10.1073/pnas.151246498]]
Module Unk02 on AAK81824.1 (NRPS type1): adenylation selecting tryptophan [Structure-based inference [doi:10.1073/pnas.151246498]]
Module Unk03 on AAK81825.1 (NRPS type1): adenylation selecting 4-hydroxyphenylglycine [Structure-based inference [doi:10.1073/pnas.151246498, doi:10.1039/c7sc00460e]]
Module Unk04 on AAK81826.1 (NRPS type1): adenylation selecting 4-hydroxyphenylglycine [Structure-based inference [doi:10.1073/pnas.151246498, doi:10.1039/c7sc00460e]]
Module Unk05 on AAK81826.1 (NRPS type1): adenylation selecting 4-hydroxyphenylglycine [Structure-based inference [doi:10.1073/pnas.151246498, doi:10.1039/c7sc00460e]]
Module Unk06 on AAK81826.1 (NRPS type1): adenylation selecting tyrosine [Structure-based inference [doi:10.1073/pnas.151246498]]
Module Unk07 on AAK81827.1 (NRPS type1): adenylation selecting 4-hydroxyphenylglycine [Structure-based inference [doi:10.1073/pnas.151246498, doi:10.1039/c7sc00460e]]

References: PMID 11447274, doi:10.1073/pnas.151246498, doi:10.1039/c7sc00460e

This cluster makes isocomplestatin (MIBiG BGC0000326).

Compounds
- isocomplestatin: C61H45Cl6N7O15, 1325.1105 Da; SMILES CN1[C@@H](CC2=CC=C(OC3=CC4=CC(=C3O)C3=CC5=C(C=C3)C(C[C@@H](NC(=O)C(=O)C3=CC(Cl)=C(O)C(Cl)=C3)C(=O)N[C@H](C3=CC(Cl)=C(O)C(Cl)=C3)C(=O)N[C@H]4C(=O)N[C@H](C3=CC(Cl)=C(O)C(Cl)=C3)C1=O)=CN5)C=C2)C(=O)N[C@@H](C(O)=O)C1=CC=C(O)C=C1; bioactivity: antibacterial, antiviral; database ids npatlas:NPA0750